MNXR177504: XGA xylosyltransferase

Reaction: UDP (MNXM1102128) + Xylogalacturonan (MNXM732721) = UDP-alpha-D-xylose (MNXM1363954) + 1-4-alpha-D-galacturonosyl (MNXM726532)
Not balanced or not checked.
Compounds:
- UDP (MNXM1102128; chebi:58223), C9H11N2O12P2, charge -3, SMILES O=C1C=CN([C@@H]2O[C@H](COP(=O)([O-])OP(=O)([O-])[O-])[C@@H](O)[C@H]2O)C(=O)N1
- Xylogalacturonan (MNXM732721; seedM:cpd28354), C28H37O25*2, charge -3, SMILES [*][C@@H]1[C@H](O[C@@H]2OC[C@@H](O)[C@H](O)[C@H]2O)[C@@H](O)[C@@H](O[C@@H]2[C@H](O)[C@@H](O)[C@@H](O[C@@H]3[C@H](O[C@@H]4OC[C@@H](O)[C@H](O)[C@H]4O)[C@@H](O)[C@@H]([*])O[C@@H]3C(=O)[O-])O[C@@H]2C(=O)[O-])O[C@@H]1C(=O)[O-]
- UDP-alpha-D-xylose (MNXM1363954; chebi:57632), C14H20N2O16P2, charge -2, SMILES O=C1C=CN([C@@H]2O[C@H](COP(=O)([O-])OP(=O)([O-])O[C@H]3OC[C@@H](O)[C@H](O)[C@H]3O)[C@@H](O)[C@H]2O)C(=O)N1
- 1-4-alpha-D-galacturonosyl (MNXM726532; seedM:cpd21755), C18H21O17*2, charge -3, SMILES [*][C@@H]1[C@H](O)[C@@H](O)[C@@H](O[C@@H]2[C@H](O)[C@@H](O)[C@@H](O[C@@H]3[C@H](O)[C@@H](O)[C@@H]([*])O[C@@H]3C(=O)[O-])O[C@@H]2C(=O)[O-])O[C@@H]1C(=O)[O-]
EC numbers: 2.4.2.41 (xylogalacturonan beta-1,3-xylosyltransferase)

The same reaction in each source database:
- ModelSEED rxn25681 (XGA xylosyltransferase; RXN-9589.c; UDP-D-xylose:xylogalacturonan beta-1,3-xylosyltransferase; xylogalacturonan beta-1,3-xylosyltransferase; xylogalacturonan xylosyltransferase): UDP-xylose + 1-4-alpha-D-galacturonosyl = UDP + Xylogalacturonan
- ModelSEED rxn25682 (XGA xylosyltransferase; RXN-9589.g; UDP-D-xylose:xylogalacturonan beta-1,3-xylosyltransferase; xylogalacturonan beta-1,3-xylosyltransferase; xylogalacturonan xylosyltransferase): UDP-xylose + 1-4-alpha-D-galacturonosyl = UDP + Xylogalacturonan
